Organism: Bacillus subtilis 168
Source: DBTBS 4.1

Genes
Genes Synonyms Direction Genome position Function COG ID
ytxG csb40 - 3047593..3048015 COG4768R
ytxH csb40 - 3047107..3047562 COG4980R
ytxJ csb40 - 3046757..3047083

 

Operon evidence: Northern blotting (1.3 kb transcript)
Reference: Varon D, et al. (1996), Eymann C, et al. (2001)

Promoters

Binding factor Regulation Location Absolute position Binding seq.(cis-element) Experimental evidence
SigB Promoter -41:+5 3048037..3048082 AGTACACATGTTTATGATTGAAGAAAACGGGTAAACAGCAGTATAT Varon D, et al. (1996): PE DB RG, plasmid integration
SigH Promoter -45:+5 3048086..3048135 AAAGCTTATTAAAGGATTTTCTTACATAACGGAGAATAGTATGTATACAG Varon D, et al. (1996): PE DB RG, plasmid integration

Terminator

Terminator sequence Absolute position Position from stop codon Free energy [kcal/mol] Downstream of
AAAAAGCGTCCAGATATCATCTGGCGCTTTTTTTTGTAAAAA
     >>>>>>>>>>   <<<<<<<<<
3046729..3046750
7..28
-13.6
ytxJ

Regulated operon: ytxGHJ
